Pathway figure: Metabolic engineering strategies for the heme b biosynthesis
Paper: Microbial Synthesis of Heme b: Biosynthetic Pathways, Current Strategies, Detection, and Future Prospects. Qiuyu Yang, et al. Molecules. 2023 Apr;28(8). PMC10144233, F4
Automatic matches of the figure's words to Homo sapiens gene names (unchecked): FBXW7, GNAS, GNAL, MAL, MRTFA, TIRAP, ALAS1, ESCO2, MTCO2P12, FURIN

Caption: Metabolic engineering strategies for the heme b biosynthesis. A red cross indicates that the corresponding pathway is blocked. MAL, malate; SUC, succinate; SUC-COA, succinyl-CoA; CoA, coenzyme A; α-KG, α-oxoglutarate; GLY, glycine; GLU, glutamate; GLU-tRNA, glutamyl-tRNA; GSA, glutamate-1-semialdehyde; 5-ALA, 5-aminolevulinic acid; GluTS, glutamyl-tRNA synthetase; GluTR, glutamyl-tRNA reductase; GsaM, glutamate-1-semialdehyde-2,1-aminomutase; AlaS, 5-aminolevulinic acid synthase; HmuO, heme oxygenase; Ccm ABC, cytochrome c export protein; HrtBA, heme regulated transporter A and B; Fur, ferric uptake regulator; DtxR, diphtheria toxin repressor.
